Polypeptide chain elongation in Streptococcus pyogenes serotype M4 (strain MGAS10750)

Class: Protein biosynthesis

Member: Elongation factor P, gene efp (MGAS10750_Spy1606), UniProt Q1J530
  Location: Cytoplasm
  Function: Involved in peptide bond synthesis. Stimulates efficient translation and peptide-bond synthesis on native or reconstituted 70S ribosomes in vitro. Probably functions indirectly by altering the affinity of the ribosome for aminoacyl-tRNA, thus increasing their reactivity as acceptors for peptidyl transferase.
  Evidence for the pathway: by sequence model
